gsta.2 (ZFIN:ZDB-GENE-070822-30)
GO-CAM causal activity model. Organism: Danio rerio.

Annotated activities:
- gsta.2 has glutathione transferase activity [PMID 25461745]
Other statements:
- gsta.2 has no recorded location [GO_REF:0000015]